NFATC3: innate immunity interactions
Curated in InnateDB. Organism: Homo sapiens.

NFATC3 directly interacts with Dnajb6 (direct interaction). pull down, PMID 16260608
NFATC3 directly interacts with TNF promoter (direct interaction; TNF DNA). electrophoretic mobility shift assay, PMID 16027109
NFATC3 physically associates with Dnajb6 (physical association). anti bait coimmunoprecipitation, fibroblast, embryonic fibroblast cell line, PMID 16260608
NFATC3 physically associates with Dnajb6 (physical association). two hybrid, PMID 16260608
NFATC3 physically associates with IL2 promoter (physical association; IL2 DNA). electrophoretic mobility supershift assay, epithelial cell, gastric cancer cell line, PMID 15980153
NFATC3 physically associates with SRF (physical association). anti bait coimmunoprecipitation, epithelial cell, embryonic kidney cell line, PMID 15857835
NFATC3 physically associates with Sftpd (physical association; Sftpd DNA). electrophoretic mobility supershift assay, epithelial cell of lung, lung, PMID 15173172
NFATC3 transcriptionally up-regulates TNFSF11 (transcriptional regulation; TNFSF11 DNA). chromatin immunoprecipitation assay, oral squamous cell carcinoma cell line, PMID 19671684